Pathway: UMP biosynthesis via de novo pathway
Organism: Gloeothece citriformis (strain PCC 7424) (Cyanothece sp. (strain PCC 7424))

Class: Pyrimidine metabolism

Sub-pathway: orotate from (S)-dihydroorotate (quinone route)
Step 1 of 1: Dihydroorotate dehydrogenase (quinone), gene pyrD (PCC7424_2362), UniProt B7KIU7, EC 1.3.5.2
  (S)-dihydroorotate + a quinone = orotate + a quinol [RHEA:30187]
  Cofactors: FMN
  Location: Cell membrane; Peripheral membrane protein
  Function: Catalyzes the conversion of dihydroorotate to orotate with quinone as electron acceptor.
  Evidence for the pathway: by sequence model

Sub-pathway: UMP from orotate
Step 2 of 2: Orotidine 5'-phosphate decarboxylase, gene pyrF (PCC7424_4051), UniProt B7KL53, EC 4.1.1.23
  orotidine 5'-phosphate + H(+) = UMP + CO2 [RHEA:11596]
  Evidence for the pathway: by sequence model
